Placental oxidative stress triggers the expression of transcription factors to regulate angiogenesis and trophoblast invasion
Angiogenesis in the Placenta: The Role of Reactive Oxygen Species Signaling. Robyn D. Pereira, et al. Biomed Res Int. 2015;2015:814543. PMC4325211, F3

Placental oxidative stress triggers the expression of transcription factors to regulate angiogenesis and trophoblast invasion. Mitochondria within the placenta (depicted in pale pink) are a major producer of ROS, such as O2−• which can cause a state of oxidative stress (illustrated in yellow). Oxidative stress within the placenta can act as a signaling pathway to influence the expression of transcription factors, such as KLF8, Ets-1, NFκB, Sp1, Sp3, STAT-3, and Nrf2 (depicted by the grey arrows). These transcription factors regulate the expression and activity of proteins related to angiogenesis and trophoblast invasion (as shown by the lines linking to the invasion and angiogenesis panels).

Possible Homo sapiens genes, matched automatically to the figure's text: KLF8, SP1, SP3, STAT3
